(9Z,12Z)-octadecadienoyl-CoA + cholesterol = cholesteryl (9Z,12Z)-octadecadienoate + CoA
Rhea reaction RHEA:42796

Left side:
- (9Z,12Z)-octadecadienoyl-CoA [linoleoyl-CoA(4−)]: CHEBI:57383; formula C39H62N7O17P3S, charge -4; SMILES CCCCC/C=C\C/C=C\CCCCCCCC(=O)SCCNC(=O)CCNC(=O)[C@H](O)C(C)(C)COP(=O)([O-])OP(=O)([O-])OC[C@H]1O[C@@H](n2cnc3c(N)ncnc32)[C@H](O)[C@@H]1OP(=O)([O-])[O-]
- cholesterol: CHEBI:16113; formula C27H46O, charge 0; SMILES CC(C)CCC[C@@H](C)[C@H]1CC[C@H]2[C@@H]3CC=C4C[C@@H](O)CC[C@]4(C)[C@H]3CC[C@]12C
Right side:
- cholesteryl (9Z,12Z)-octadecadienoate [cholesteryl linoleate]: CHEBI:41509; formula C45H76O2, charge 0; SMILES CCCCC/C=C\C/C=C\CCCCCCCC(=O)O[C@H]1CC[C@@]2(C)C(=CC[C@H]3[C@@H]4CC[C@H]([C@H](C)CCCC(C)C)[C@@]4(C)CC[C@@H]32)C1
- CoA [coenzyme A(4−)]: CHEBI:57287; formula C21H32N7O16P3S, charge -4; SMILES CC(C)(COP(=O)([O-])OP(=O)([O-])OC[C@H]1O[C@@H](n2cnc3c(N)ncnc32)[C@H](O)[C@@H]1OP(=O)([O-])[O-])[C@@H](O)C(=O)NCCC(=O)NCCS
Reaction SMILES (left to right): CCCCC/C=C\C/C=C\CCCCCCCC(=O)SCCNC(=O)CCNC(=O)[C@H](O)C(C)(C)COP(=O)([O-])OP(=O)([O-])OC[C@H]1O[C@@H](N2C=NC3=C2N=CN=C3N)[C@H](O)[C@@H]1OP(=O)([O-])[O-].[H][C@@]12C/C=C3/C[C@@H](O)CC[C@]3(C)[C@@]1([H])CC[C@@]1(C)[C@@]2([H])CC[C@]1([H])[C@H](C)CCCC(C)C>>[H][C@@]12C/C=C3/C[C@@H](OC(=O)CCCCCCC/C=C\C/C=C\CCCCC)CC[C@]3(C)[C@@]1([H])CC[C@@]1(C)[C@@]2([H])CC[C@]1([H])[C@H](C)CCCC(C)C.CC(C)(COP(=O)([O-])OP(=O)([O-])OC[C@H]1O[C@@H](N2C=NC3=C2N=CN=C3N)[C@H](O)[C@@H]1OP(=O)([O-])[O-])[C@@H](O)C(=O)NCCC(=O)NCCS
Status: approved, chemically balanced.
Gene Ontology function: GO:0034736 cholesterol O-acyltransferase activity
Specific form of: an acyl-CoA + cholesterol = a cholesterol ester + CoA (RHEA:17729)

Enzymes curated in Swiss-Prot (6 proteins, 6 organisms):
- Homo sapiens (Human): SOAT1, Sterol O-acyltransferase 1 (P35610; physiological direction left-to-right; experimental; PMID:9020103)
- Chlorocebus aethiops (Green monkey) (Cercopithecus aethiops): SOAT1, Sterol O-acyltransferase 1 (O77760; physiological direction left-to-right; by similarity)
- Cricetulus griseus (Chinese hamster) (Cricetulus barabensis griseus): SOAT1, Sterol O-acyltransferase 1 (Q60457; physiological direction left-to-right; by similarity)
- Macaca fascicularis (Crab-eating macaque) (Cynomolgus monkey): SOAT1, Sterol O-acyltransferase 1 (O77761; physiological direction left-to-right; by similarity)
- Mus musculus (Mouse): Soat1, Sterol O-acyltransferase 1 (Q61263; physiological direction left-to-right; by similarity)
- Rattus norvegicus (Rat): Soat1, Sterol O-acyltransferase 1 (O70536; physiological direction left-to-right; by similarity)

Literature: PMID:9020103
